hsa-miR-598-5p
Homo sapiens, miRTarBase

Content: experimentally tested microRNA to target interactions; genes are those of the organism named

Weak evidence from HITS-CLIP, PMID 23313552 (1):
PLAC8

Weak evidence from HITS-CLIP, PMID 23824327 (3):
- ANK3 (ankyrin 3)
- HSD17B12 (hydroxysteroid 17-beta dehydrogenase 12)
- SLFN12L (schlafen family member 12 like)

Weak evidence from PAR-CLIP, PMID 22012620 (1):
SFMBT2

Weak evidence from PAR-CLIP, PMID 23446348 (2):
HMX2, MON1B

Weak evidence from PAR-CLIP, PMID 23592263 (1):
- VEGFA (vascular endothelial growth factor A)

Weak evidence from PAR-CLIP, PMID 26701625 (2):
- POTEG (POTE ankyrin domain family member G)
- POTEM (POTE ankyrin domain family member M)

Weak evidence from PAR-CLIP, PMID 27292025 (1):
- LINC03040 (long independently transcribed non-coding RNA 3040)
